The familial hypertrophic cardiomyopathy-associated myosin mutation R403Q accelerates tension generation and relaxation of human cardiac myofibrils
The familial hypertrophic cardiomyopathy-associated myosin mutation R403Q accelerates tension generation and relaxation of human cardiac myofibrils. Alexandra Belus, et al. J Physiol. 2008 Aug 1;586(Pt 15):3639-3644. PMC2538824, F2

A, in this generally accepted scheme (), nucleotide occupancy of the myosin (M) active site modifies myosin s binding affinity for actin (A), defining two general categories of crossbridges: ‘strong binding states’ (AM, AM.ADP) and ‘weak binding states’ (AM.ATP, AM.ADP.Pi); crossbridges in strong states may generate force; crossbridges in weak states do not and are mostly detached forms (M.ATP, M.ATP.Pi). The release of inorganic phosphate (Pi) is thought to power the working stroke. It is well established that crossbridge transitions involved in Pi release and force generation are reversible and, in the presence of Pi, both forward (ADP release and ATP binding) and backward (Pi rebinding and reversal of the power stroke) transitions of crossbridges from force-generating to non-force-generating states occur. However, myofibril slow kREL, measured in the absence of Pi, only probes forward detachment transitions that lead to ATP hydrolysis steps. B, 2-state crossbridge scheme. AMno force represents all weak binding states (mostly detached) and AMforce all strong binding states. The transition from the non-force-generating states to the force-generating states has an apparent rate constant fapp whereas gapp describes the return to the non-force-generating states by means of ADP release and ATP binding. The apparent rate constant for the reverse transition f′app that depends on [Pi] can be neglected under the conditions of the present study.
